Organism: Homo sapiens

Regulation collected from pathway and interaction resources:
- AR (Androgen receptor) regulates transcription of [this gene product] [HTRIdb; PMID 20610535]
- FOXP3 (Forkhead box protein P3) regulates transcription of [this gene product] [HTRIdb; PMID 20554955]
- TP73 (Tumor protein p73) regulates transcription of [this gene product] [HTRIdb; PMID 21245298]

Intercellular roles and location: cell surface, intracellular, transmembrane

Target: PCNX2
Identifier: A6NKB5
Protein name: Pecanex-like protein 2